ethinyl estradiol glucuronide
Homo sapiens, Comparative Toxicogenomics Database, MeSH C024860

Ethinyl estradiol glucuronide results in increased activity of protein:
- ABCC3 (PMID 17569508)
